fatty acid alpha-dioxygenase
Rhea reaction RHEA:63852

Enzyme classification: EC 1.13.11.92, fatty acid alpha-dioxygenase
Equation: dodecanoate + O2 = (2R)-2-hydroperoxydodecanoate
Left side:
- dodecanoate: CHEBI:18262; formula C12H23O2, charge -1; SMILES CCCCCCCCCCCC(=O)[O-]
- O2 [dioxygen]: CHEBI:15379; formula O2, charge 0; SMILES O=O
Right side:
- (2R)-2-hydroperoxydodecanoate: CHEBI:149611; formula C12H23O4, charge -1; SMILES CCCCCCCCCC[C@@H](OO)C(=O)[O-]
Reaction SMILES (left to right): CCCCCCCCCCCC(=O)[O-].O=O>>CCCCCCCCCC[C@@H](OO)C(=O)[O-]
Status: approved, chemically balanced.
Gene Ontology function: GO:0102672 fatty acid alpha-dioxygenase activity
Specific form of: a 1,2-saturated fatty acid + O2 = a (2R)-2-hydroperoxy fatty acid (RHEA:63508)

Enzymes curated in Swiss-Prot (1 proteins, 1 organisms):
- Pisum sativum (Garden pea) (Lathyrus oleraceus): alphaDOX1, Alpha-dioxygenase PIOX (Q5GQ66; physiological direction left-to-right; experimental; PMID:10938370)

Literature: PMID:10938370
